Candidate Homo sapiens genes, from OCR of the figure and alias matching: SIRT6, SIRT4, IDE

Caption: SIRT6 inhibits insulin receptor, IRS1 and IRS2 to inhibit AKT and insulin signaling. SIRT6 also down-regulates the expression of GULT1/4. SIRT4 interacts with IDE, which is associated with insulin degradation.
Paper: Sirtuins in glucose and lipid metabolism. Xin Ye, et al. Oncotarget. 2017 Jan 3;8(1):1845-1859. PMC5352102, F2
Pathway figure: Sirtuins in glucose and lipid metabolism
